Overview of the VarA/S-CsrB/C/D-CsrA pathway
Vibrio cholerae CsrA Regulates ToxR Levels in Response to Amino Acids and Is Essential for Virulence. Alexandra R. Mey, et al. mBio. 2015 Jul-Aug;6(4):e01064-15. PMC4526715, F1

Overview of the VarA/S-CsrB/C/D-CsrA pathway. Dashed arrows indicate that the exact mechanism of regulation is currently unknown. We show here that CsrA positively regulates the level of ToxR protein in response to amino acids. Var/Csr-mediated regulation of biofilm and virulence gene expression via the quorum sensing pathway is described by Lenz et al. (). The regulation of omp gene expression by ToxR is well established (, , ).
